One subsystem of iETEC_1333, a genome-scale metabolic model of Escherichia coli ETEC H10407: 246 reactions and 24 genes (part 2 of 2).

125. 2-acyl-glycerophospho-glycerol acyltransferase (n-C18:1)
   2-Acyl-sn-glycero-3-phosphoglycerol (n-C18:1) + ATP + Octadecenoate (n-C18:1) -> AMP + Phosphatidylglycerol (dioctadec-11-enoyl, n-C18:1) + Diphosphate  (cytosol)
   Genes: ETEC_3023

126. Aldose reductase (acetol)
   Acetol cytosol + H+ + NADH -> (R)-Propane-1,2-diol + NAD+  (cytosol)
   Genes: ETEC_4214

127. Glycerophosphodiester phosphodiesterase (Glycerophosphocholine), EC 3.1.4.46, 3.1.4.2
   Sn-Glycero-3-phosphocholine + H2O -> Choline + Glycerol 3-phosphate + H+  (cytosol)
   Genes: ETEC_3695

128. Glycerophosphodiester phosphodiesterase (Glycerophosphocholine), EC 3.1.4.46, 3.1.4.2
   Sn-Glycero-3-phosphocholine + H2O -> Choline + Glycerol 3-phosphate + H+  (periplasm)
   Genes: ETEC_2372

129. Glycerophosphodiester phosphodiesterase (Glycerophosphoserine), EC 3.1.4.46
   Glycerophosphoserine + H2O -> Glycerol 3-phosphate + H+ + L-Serine  (cytosol)
   Genes: ETEC_3695

130. Glycerophosphodiester phosphodiesterase (Glycerophosphoserine), EC 3.1.4.46
   Glycerophosphoserine + H2O -> Glycerol 3-phosphate + H+ + L-Serine  (periplasm)
   Genes: ETEC_2372

131. Glycerophosphodiester phosphodiesterase (Glycerophosphoinositol), EC 3.1.4.44
   Sn-Glycero-3-phospho-1-inositol + H2O -> Glycerol 3-phosphate + H+ + Myo-Inositol  (cytosol)
   Genes: ETEC_3695

132. Glycerophosphodiester phosphodiesterase (Glycerophosphoinositol), EC 3.1.4.44
   Sn-Glycero-3-phospho-1-inositol + H2O -> Glycerol 3-phosphate + H+ + Myo-Inositol  (periplasm)
   Genes: ETEC_2372

133. Lysophospholipase L2 (2-acylglycerophosphotidate, n-C12:0), EC 3.1.1.5
   2-dodecanoyl-sn-glycerol 3-phosphate + H2O -> Dodecanoate (n-C12:0) + Glycerol 3-phosphate + 2 H+  (cytosol)
   Genes: ETEC_4102

134. Lysophospholipase L2 (2-acylglycerophosphotidate, n-C14:0), EC 3.1.1.5
   2-tetradecanoyl-sn-glycerol 3-phosphate + H2O -> Glycerol 3-phosphate + 2 H+ + Tetradecanoate (n-C14:0)  (cytosol)
   Genes: ETEC_4102

135. Lysophospholipase L2 (2-acylglycerophosphotidate, n-C14:1), EC 3.1.1.5
   2-tetradec-7-enoyl-sn-glycerol 3-phosphate + H2O -> Glycerol 3-phosphate + 2 H+ + Tetradecenoate (n-C14:1)  (cytosol)
   Genes: ETEC_4102

136. Lysophospholipase L2 (2-acylglycerophosphotidate, n-C16:0), EC 3.1.1.5
   2-hexadecanoyl-sn-glycerol 3-phosphate + H2O -> Glycerol 3-phosphate + 2 H+ + Hexadecanoate (n-C16:0)  (cytosol)
   Genes: ETEC_4102

137. Lysophospholipase L2 (2-acylglycerophosphotidate, n-C16:1)
   2-hexadec-9-enoyl-sn-glycerol 3-phosphate + H2O -> Glycerol 3-phosphate + 2 H+ + Hexadecenoate (n-C16:1)  (cytosol)
   Genes: ETEC_4102

138. Lysophospholipase L2 (2-acylglycerophosphotidate, n-C18:0), EC 3.1.1.5
   2-octadecanoyl-sn-glycerol 3-phosphate + H2O -> Glycerol 3-phosphate + 2 H+ + Octadecanoate (n-C18:0)  (cytosol)
   Genes: ETEC_4102

139. Lysophospholipase L2 (2-acylglycerophosphotidate, n-C18:1)
   2-octadec-11-enoyl-sn-glycerol 3-phosphate + H2O -> Glycerol 3-phosphate + 2 H+ + Octadecenoate (n-C18:1)  (cytosol)
   Genes: ETEC_4102

140. Lysophospholipase L2 (2-acylglycerophosphoethanolamine, n-C12:0)
   2-Acyl-sn-glycero-3-phosphoethanolamine (n-C12:0) + H2O -> Dodecanoate (n-C12:0) + Sn-Glycero-3-phosphoethanolamine + H+  (cytosol)
   Genes: ETEC_4102

141. Lysophospholipase L2 (2-acylglycerophosphoethanolamine, n-C14:0)
   2-Acyl-sn-glycero-3-phosphoethanolamine (n-C14:0) + H2O -> Sn-Glycero-3-phosphoethanolamine + H+ + Tetradecanoate (n-C14:0)  (cytosol)
   Genes: ETEC_4102

142. Lysophospholipase L2 (2-acylglycerophosphoethanolamine, n-C14:1)
   2-Acyl-sn-glycero-3-phosphoethanolamine (n-C14:1) + H2O -> Sn-Glycero-3-phosphoethanolamine + H+ + Tetradecenoate (n-C14:1)  (cytosol)
   Genes: ETEC_4102

143. Lysophospholipase L2 (2-acylglycerophosphoethanolamine, n-C16:0), EC 3.1.1.5
   2-Acyl-sn-glycero-3-phosphoethanolamine (n-C16:0) + H2O -> Sn-Glycero-3-phosphoethanolamine + H+ + Hexadecanoate (n-C16:0)  (cytosol)
   Genes: ETEC_4102

144. Lysophospholipase L2 (2-acylglycerophosphoethanolamine, n-C16:1)
   2-Acyl-sn-glycero-3-phosphoethanolamine (n-C16:1) + H2O -> Sn-Glycero-3-phosphoethanolamine + H+ + Hexadecenoate (n-C16:1)  (cytosol)
   Genes: ETEC_4102

145. Lysophospholipase L2 (2-acylglycerophosphoethanolamine, n-C18:0), EC 3.1.1.5
   2-Acyl-sn-glycero-3-phosphoethanolamine (n-C18:0) + H2O -> Sn-Glycero-3-phosphoethanolamine + H+ + Octadecanoate (n-C18:0)  (cytosol)
   Genes: ETEC_4102

146. Lysophospholipase L2 (2-acylglycerophosphoethanolamine, n-C18:1)
   2-Acyl-sn-glycero-3-phosphoethanolamine (n-C18:1) + H2O -> Sn-Glycero-3-phosphoethanolamine + H+ + Octadecenoate (n-C18:1)  (cytosol)
   Genes: ETEC_4102

147. Lysophospholipase L2 (2-acylglycerophosphoglycerol, n-C12:0)
   2-Acyl-sn-glycero-3-phosphoglycerol (n-C12:0) + H2O -> Dodecanoate (n-C12:0) + Glycerophosphoglycerol + H+  (cytosol)
   Genes: ETEC_4102

148. Lysophospholipase L2 (2-acylglycerophosphoglycerol, n-C14:0)
   2-Acyl-sn-glycero-3-phosphoglycerol (n-C14:0) + H2O -> Glycerophosphoglycerol + H+ + Tetradecanoate (n-C14:0)  (cytosol)
   Genes: ETEC_4102

149. Lysophospholipase L2 (2-acylglycerophosphoglycerol, n-C14:1)
   2-Acyl-sn-glycero-3-phosphoglycerol (n-C14:1) + H2O -> Glycerophosphoglycerol + H+ + Tetradecenoate (n-C14:1)  (cytosol)
   Genes: ETEC_4102

150. Lysophospholipase L2 (2-acylglycerophosphoglycerol, n-C16:0)
   2-Acyl-sn-glycero-3-phosphoglycerol (n-C16:0) + H2O -> Glycerophosphoglycerol + H+ + Hexadecanoate (n-C16:0)  (cytosol)
   Genes: ETEC_4102

151. Lysophospholipase L2 (2-acylglycerophosphoglycerol, n-C16:1)
   2-Acyl-sn-glycero-3-phosphoglycerol (n-C16:1) + H2O -> Glycerophosphoglycerol + H+ + Hexadecenoate (n-C16:1)  (cytosol)
   Genes: ETEC_4102

152. Lysophospholipase L2 (2-acylglycerophosphoglycerol, n-C18:0)
   2-Acyl-sn-glycero-3-phosphoglycerol (n-C18:0) + H2O -> Glycerophosphoglycerol + H+ + Octadecanoate (n-C18:0)  (cytosol)
   Genes: ETEC_4102

153. Lysophospholipase L2 (2-acylglycerophosphoglycerol, n-C18:1)
   2-Acyl-sn-glycero-3-phosphoglycerol (n-C18:1) + H2O -> Glycerophosphoglycerol + H+ + Octadecenoate (n-C18:1)  (cytosol)
   Genes: ETEC_4102

154. Phosphatidylglycerol phosphate phosphatase (periplasm, n-C16:1), EC 3.1.3.27
   H2O + Phosphatidylglycerophosphate (dihexadec-9-enoyl, n-C16:1) -> Phosphatidylglycerol (dihexadec-9-enoyl, n-C16:1) + Phosphate  (periplasm)
   Genes: ETEC_0471 or ETEC_1382

155. Cardiolipin synthase (periplasmic, n-C16:1)
   2 Phosphatidylglycerol (dihexadec-9-enoyl, n-C16:1) <-> Cardiolipin (tetrahexadec-9-enoyl, n-C16:1) + Glycerol  (periplasm)
   Genes: ETEC_1351 or ETEC_0856

156. Cardiolipin hydrolase (periplasm, n-C16:1)
   Cardiolipin (tetrahexadec-9-enoyl, n-C16:1) + H2O -> H+ + 1,2-dihexadec-9-enoyl-sn-glycerol 3-phosphate + Phosphatidylglycerol (dihexadec-9-enoyl, n-C16:1)  (periplasm)

157. Phosphatidate phosphatase (periplasmic, n-C16:1)
   H2O + 1,2-dihexadec-9-enoyl-sn-glycerol 3-phosphate -> 1,2-Diacyl-sn-glycerol (dihexadec-9-enoyl, n-C16:1) + Phosphate  (periplasm)
   Genes: ETEC_1382

158. Phospholipase A1 (phosphatidate, n-C16:1) (periplasm)
   H2O + 1,2-dihexadec-9-enoyl-sn-glycerol 3-phosphate -> 2-hexadec-9-enoyl-sn-glycerol 3-phosphate + Hexadecenoate (n-C16:1)  (periplasm)
   Genes: ETEC_4099

159. Phospholipase A2 (phosphatidate, n-C16:1) (periplasm)
   H2O + 1,2-dihexadec-9-enoyl-sn-glycerol 3-phosphate -> 1-hexadec-9-enoyl-sn-glycerol 3-phosphate + H+ + Hexadecenoate (n-C16:1)  (periplasm)
   Genes: ETEC_4099

160. Lysophospholipase L1 (2-acylglycerophosphotidate, n-C16:1) (periplasm)
   1-hexadec-9-enoyl-sn-glycerol 3-phosphate + H2O -> Glycerol 3-phosphate + H+ + Hexadecenoate (n-C16:1)  (periplasm)
   Genes: ETEC_0546

161. Phospholipase A2 (phosphatidylglycerol, n-C16:1) (periplasm)
   H2O + Phosphatidylglycerol (dihexadec-9-enoyl, n-C16:1) -> 1-Acyl-sn-glycero-3-phosphoglycerol (n-C16:1) + H+ + Hexadecenoate (n-C16:1)  (periplasm)
   Genes: ETEC_4099

162. Lysophospholipase L1 (2-acylglycerophosphoglycerol, n-C16:1) (periplasm)
   1-Acyl-sn-glycero-3-phosphoglycerol (n-C16:1) + H2O -> Glycerophosphoglycerol + H+ + Hexadecenoate (n-C16:1)  (periplasm)
   Genes: ETEC_0546

163. Glycerophosphodiester phosphodiesterase (Glycerophosphoglycerol), EC 3.1.4.46
   Glycerophosphoglycerol + H2O -> Glycerol 3-phosphate + Glycerol + H+  (periplasm)
   Genes: ETEC_2372

164. Cardiolipin synthase (periplasmic, n-C12:0)
   2 Phosphatidylglycerol (didodecanoyl, n-C12:0) <-> Cardiolipin (tetradodecanoyl, n-C12:0) + Glycerol  (periplasm)
   Genes: ETEC_0856 or ETEC_1351

165. Cardiolipin hydrolase (periplasm, n-C12:0)
   Cardiolipin (tetradodecanoyl, n-C12:0) + H2O -> H+ + 1,2-didodecanoyl-sn-glycerol 3-phosphate + Phosphatidylglycerol (didodecanoyl, n-C12:0)  (periplasm)

166. Phosphatidate phosphatase (periplasmic, n-C12:0)
   H2O + 1,2-didodecanoyl-sn-glycerol 3-phosphate -> 1,2-Diacyl-sn-glycerol (didodecanoyl, n-C12:0) + Phosphate  (periplasm)
   Genes: ETEC_1382

167. Phospholipase A1 (phosphatidate, n-C12:0) (periplasm), EC 3.1.1.32
   H2O + 1,2-didodecanoyl-sn-glycerol 3-phosphate -> 2-dodecanoyl-sn-glycerol 3-phosphate + Dodecanoate (n-C12:0)  (periplasm)
   Genes: ETEC_4099

168. Phospholipase A2 (phosphatidate, n-C12:0) (periplasm), EC 3.1.1.4
   H2O + 1,2-didodecanoyl-sn-glycerol 3-phosphate -> 1-dodecanoyl-sn-glycerol 3-phosphate + Dodecanoate (n-C12:0) + H+  (periplasm)
   Genes: ETEC_4099

169. Lysophospholipase L1 (2-acylglycerophosphotidate, n-C12:0) (periplasm), EC 3.1.1.5
   1-dodecanoyl-sn-glycerol 3-phosphate + H2O -> Dodecanoate (n-C12:0) + Glycerol 3-phosphate + H+  (periplasm)
   Genes: ETEC_0546

170. Phospholipase A1 (phosphatidylglycerol, n-C12:0) (periplasm)
   H2O + Phosphatidylglycerol (didodecanoyl, n-C12:0) -> 2-Acyl-sn-glycero-3-phosphoglycerol (n-C12:0) + Dodecanoate (n-C12:0) + H+  (periplasm)
   Genes: ETEC_4099

171. Phospholipase A2 (phosphatidylglycerol, n-C12:0) (periplasm)
   H2O + Phosphatidylglycerol (didodecanoyl, n-C12:0) -> 1-Acyl-sn-glycero-3-phosphoglycerol (n-C12:0) + Dodecanoate (n-C12:0) + H+  (periplasm)
   Genes: ETEC_4099

172. Lysophospholipase L1 (2-acylglycerophosphoglycerol, n-C12:0) (periplasm)
   1-Acyl-sn-glycero-3-phosphoglycerol (n-C12:0) + H2O -> Dodecanoate (n-C12:0) + Glycerophosphoglycerol + H+  (periplasm)
   Genes: ETEC_0546

173. Cardiolipin synthase (periplasmic, n-C14:0)
   2 Phosphatidylglycerol (ditetradecanoyl, n-C14:0) <-> Cardiolipin (tetratetradecanoyl, n-C14:0) + Glycerol  (periplasm)
   Genes: ETEC_1351 or ETEC_0856

174. Cardiolipin hydrolase (periplasm, n-C14:0)
   Cardiolipin (tetratetradecanoyl, n-C14:0) + H2O -> H+ + 1,2-ditetradecanoyl-sn-glycerol 3-phosphate + Phosphatidylglycerol (ditetradecanoyl, n-C14:0)  (periplasm)

175. Phosphatidate phosphatase (periplasmic, n-C14:0)
   H2O + 1,2-ditetradecanoyl-sn-glycerol 3-phosphate -> 1,2-Diacyl-sn-glycerol (ditetradecanoyl, n-C14:0) + Phosphate  (periplasm)
   Genes: ETEC_1382

176. Phospholipase A1 (phosphatidate, n-C14:0) (periplasm), EC 3.1.1.32
   H2O + 1,2-ditetradecanoyl-sn-glycerol 3-phosphate -> 2-tetradecanoyl-sn-glycerol 3-phosphate + Tetradecanoate (n-C14:0)  (periplasm)
   Genes: ETEC_4099

177. Phospholipase A2 (phosphatidate, n-C14:0) (periplasm), EC 3.1.1.4
   H2O + 1,2-ditetradecanoyl-sn-glycerol 3-phosphate -> 1-tetradecanoyl-sn-glycerol 3-phosphate + H+ + Tetradecanoate (n-C14:0)  (periplasm)
   Genes: ETEC_4099

178. Lysophospholipase L1 (2-acylglycerophosphotidate, n-C14:0) (periplasm), EC 3.1.1.5
   1-tetradecanoyl-sn-glycerol 3-phosphate + H2O -> Glycerol 3-phosphate + H+ + Tetradecanoate (n-C14:0)  (periplasm)
   Genes: ETEC_0546

179. Phospholipase A1 (phosphatidylglycerol, n-C14:0) (periplasm)
   H2O + Phosphatidylglycerol (ditetradecanoyl, n-C14:0) -> 2-Acyl-sn-glycero-3-phosphoglycerol (n-C14:0) + H+ + Tetradecanoate (n-C14:0)  (periplasm)
   Genes: ETEC_4099

180. Phospholipase A2 (phosphatidylglycerol, n-C14:0) (periplasm)
   H2O + Phosphatidylglycerol (ditetradecanoyl, n-C14:0) -> 1-Acyl-sn-glycero-3-phosphoglycerol (n-C14:0) + H+ + Tetradecanoate (n-C14:0)  (periplasm)
   Genes: ETEC_4099

181. Lysophospholipase L1 (2-acylglycerophosphoglycerol, n-C14:0) (periplasm)
   1-Acyl-sn-glycero-3-phosphoglycerol (n-C14:0) + H2O -> Glycerophosphoglycerol + H+ + Tetradecanoate (n-C14:0)  (periplasm)
   Genes: ETEC_0546

182. Cardiolipin synthase (periplasmic, n-C14:1)
   2 Phosphatidylglycerol (ditetradec-7-enoyl, n-C14:1) <-> Cardiolipin (tetratetradec-7-enoyl, n-C14:1) + Glycerol  (periplasm)
   Genes: ETEC_0856 or ETEC_1351

183. Cardiolipin hydrolase (periplasm, n-C14:1)
   Cardiolipin (tetratetradec-7-enoyl, n-C14:1) + H2O -> H+ + 1,2-ditetradec-7-enoyl-sn-glycerol 3-phosphate + Phosphatidylglycerol (ditetradec-7-enoyl, n-C14:1)  (periplasm)

184. Phosphatidate phosphatase (periplasmic, n-C14:1)
   H2O + 1,2-ditetradec-7-enoyl-sn-glycerol 3-phosphate -> 1,2-Diacyl-sn-glycerol (ditetradec-7-enoyl, n-C14:1) + Phosphate  (periplasm)
   Genes: ETEC_1382

185. Phospholipase A1 (phosphatidate, n-C14:1) (periplasm), EC 3.1.1.32
   H2O + 1,2-ditetradec-7-enoyl-sn-glycerol 3-phosphate -> 2-tetradec-7-enoyl-sn-glycerol 3-phosphate + Tetradecenoate (n-C14:1)  (periplasm)
   Genes: ETEC_4099

186. Phospholipase A2 (phosphatidate, n-C14:1) (periplasm), EC 3.1.1.4
   H2O + 1,2-ditetradec-7-enoyl-sn-glycerol 3-phosphate -> 1-tetradec-7-enoyl-sn-glycerol 3-phosphate + H+ + Tetradecenoate (n-C14:1)  (periplasm)
   Genes: ETEC_4099

187. Lysophospholipase L1 (2-acylglycerophosphotidate, n-C14:1) (periplasm), EC 3.1.1.5
   1-tetradec-7-enoyl-sn-glycerol 3-phosphate + H2O -> Glycerol 3-phosphate + H+ + Tetradecenoate (n-C14:1)  (periplasm)
   Genes: ETEC_0546

188. Phospholipase A1 (phosphatidylglycerol, n-C14:1) (periplasm)
   H2O + Phosphatidylglycerol (ditetradec-7-enoyl, n-C14:1) -> 2-Acyl-sn-glycero-3-phosphoglycerol (n-C14:1) + H+ + Tetradecenoate (n-C14:1)  (periplasm)
   Genes: ETEC_4099

189. Phospholipase A2 (phosphatidylglycerol, n-C14:1) (periplasm)
   H2O + Phosphatidylglycerol (ditetradec-7-enoyl, n-C14:1) -> 1-Acyl-sn-glycero-3-phosphoglycerol (n-C14:1) + H+ + Tetradecenoate (n-C14:1)  (periplasm)
   Genes: ETEC_4099

190. Lysophospholipase L1 (2-acylglycerophosphoglycerol, n-C14:1) (periplasm)
   1-Acyl-sn-glycero-3-phosphoglycerol (n-C14:1) + H2O -> Glycerophosphoglycerol + H+ + Tetradecenoate (n-C14:1)  (periplasm)
   Genes: ETEC_0546

191. Cardiolipin synthase (periplasmic, n-C16:0)
   2 Phosphatidylglycerol (dihexadecanoyl, n-C16:0) <-> Cardiolipin (tetrahexadecanoyl, n-C16:0) + Glycerol  (periplasm)
   Genes: ETEC_0856 or ETEC_1351

192. Cardiolipin hydrolase (periplasm, n-C16:0)
   Cardiolipin (tetrahexadecanoyl, n-C16:0) + H2O -> H+ + 1,2-dihexadecanoyl-sn-glycerol 3-phosphate + Phosphatidylglycerol (dihexadecanoyl, n-C16:0)  (periplasm)

193. Phosphatidate phosphatase (periplasmic, n-C16:0), EC 3.1.3.4
   H2O + 1,2-dihexadecanoyl-sn-glycerol 3-phosphate -> 1,2-Diacyl-sn-glycerol (dihexadecanoyl, n-C16:0) + Phosphate  (periplasm)
   Genes: ETEC_1382

194. Phospholipase A1 (phosphatidate, n-C16:0) (periplasm), EC 3.1.1.32
   H2O + 1,2-dihexadecanoyl-sn-glycerol 3-phosphate -> 2-hexadecanoyl-sn-glycerol 3-phosphate + Hexadecanoate (n-C16:0)  (periplasm)
   Genes: ETEC_4099

195. Phospholipase A2 (phosphatidate, n-C16:0) (periplasm), EC 3.1.1.4
   H2O + 1,2-dihexadecanoyl-sn-glycerol 3-phosphate -> 1-hexadecanoyl-sn-glycerol 3-phosphate + H+ + Hexadecanoate (n-C16:0)  (periplasm)
   Genes: ETEC_4099

196. Lysophospholipase L1 (2-acylglycerophosphotidate, n-C16:0) (periplasm), EC 3.1.1.5
   1-hexadecanoyl-sn-glycerol 3-phosphate + H2O -> Glycerol 3-phosphate + H+ + Hexadecanoate (n-C16:0)  (periplasm)
   Genes: ETEC_0546

197. Phospholipase A1 (phosphatidylglycerol, n-C16:0) (periplasm)
   H2O + Phosphatidylglycerol (dihexadecanoyl, n-C16:0) -> 2-Acyl-sn-glycero-3-phosphoglycerol (n-C16:0) + H+ + Hexadecanoate (n-C16:0)  (periplasm)
   Genes: ETEC_4099

198. Phospholipase A2 (phosphatidylglycerol, n-C16:0) (periplasm)
   H2O + Phosphatidylglycerol (dihexadecanoyl, n-C16:0) -> 1-Acyl-sn-glycero-3-phosphoglycerol (n-C16:0) + H+ + Hexadecanoate (n-C16:0)  (periplasm)
   Genes: ETEC_4099

199. Lysophospholipase L1 (2-acylglycerophosphoglycerol, n-C16:0) (periplasm)
   1-Acyl-sn-glycero-3-phosphoglycerol (n-C16:0) + H2O -> Glycerophosphoglycerol + H+ + Hexadecanoate (n-C16:0)  (periplasm)
   Genes: ETEC_0546

200. Cardiolipin synthase (periplasmic, n-C18:0)
   2 Phosphatidylglycerol (dioctadecanoyl, n-C18:0) <-> Cardiolipin (tetraoctadecanoyl, n-C18:0) + Glycerol  (periplasm)
   Genes: ETEC_0856 or ETEC_1351

201. Cardiolipin hydrolase (periplasm, n-C18:0)
   Cardiolipin (tetraoctadecanoyl, n-C18:0) + H2O -> H+ + 1,2-dioctadecanoyl-sn-glycerol 3-phosphate + Phosphatidylglycerol (dioctadecanoyl, n-C18:0)  (periplasm)

202. Phosphatidate phosphatase (periplasmic, n-C18:0)
   H2O + 1,2-dioctadecanoyl-sn-glycerol 3-phosphate -> 1,2-Diacyl-sn-glycerol (dioctadecanoyl, n-C18:0) + Phosphate  (periplasm)
   Genes: ETEC_1382

203. Phospholipase A1 (phosphatidate, n-C18:0) (periplasm), EC 3.1.1.32
   H2O + 1,2-dioctadecanoyl-sn-glycerol 3-phosphate -> 2-octadecanoyl-sn-glycerol 3-phosphate + Octadecanoate (n-C18:0)  (periplasm)
   Genes: ETEC_4099

204. Phospholipase A2 (phosphatidate, n-C18:0) (periplasm), EC 3.1.1.4
   H2O + 1,2-dioctadecanoyl-sn-glycerol 3-phosphate -> 1-octadecanoyl-sn-glycerol 3-phosphate + H+ + Octadecanoate (n-C18:0)  (periplasm)
   Genes: ETEC_4099

205. Lysophospholipase L1 (2-acylglycerophosphotidate, n-C18:0) (periplasm), EC 3.1.1.5
   1-octadecanoyl-sn-glycerol 3-phosphate + H2O -> Glycerol 3-phosphate + H+ + Octadecanoate (n-C18:0)  (periplasm)
   Genes: ETEC_0546

206. Phospholipase A2 (phosphatidylglycerol, n-C18:0) (periplasm)
   H2O + Phosphatidylglycerol (dioctadecanoyl, n-C18:0) -> 1-Acyl-sn-glycero-3-phosphoglycerol (n-C18:0) + H+ + Octadecanoate (n-C18:0)  (periplasm)
   Genes: ETEC_4099

207. Lysophospholipase L1 (2-acylglycerophosphoglycerol, n-C18:0) (periplasm)
   1-Acyl-sn-glycero-3-phosphoglycerol (n-C18:0) + H2O -> Glycerophosphoglycerol + H+ + Octadecanoate (n-C18:0)  (periplasm)
   Genes: ETEC_0546

208. Phospholipase A1 (phosphatidylglycerol, n-C18:0) (periplasm)
   H2O + Phosphatidylglycerol (dioctadecanoyl, n-C18:0) -> 2-Acyl-sn-glycero-3-phosphoglycerol (n-C18:0) + H+ + Octadecanoate (n-C18:0)  (periplasm)
   Genes: ETEC_4099

209. Cardiolipin synthase (periplasmic, n-C18:1)
   2 Phosphatidylglycerol (dioctadec-11-enoyl, n-C18:1) <-> Cardiolipin (tetraoctadec-11-enoyl, n-C18:1) + Glycerol  (periplasm)
   Genes: ETEC_0856 or ETEC_1351

210. Cardiolipin hydrolase (periplasm, n-C18:1)
   Cardiolipin (tetraoctadec-11-enoyl, n-C18:1) + H2O -> H+ + 1,2-dioctadec-11-enoyl-sn-glycerol 3-phosphate + Phosphatidylglycerol (dioctadec-11-enoyl, n-C18:1)  (periplasm)

211. Phosphatidate phosphatase (periplasmic, n-C18:1)
   H2O + 1,2-dioctadec-11-enoyl-sn-glycerol 3-phosphate -> 1,2-Diacyl-sn-glycerol (dioctadec-11-enoyl, n-C18:1) + Phosphate  (periplasm)
   Genes: ETEC_1382

212. Phospholipase A1 (phosphatidate, n-C18:1) (periplasm)
   H2O + 1,2-dioctadec-11-enoyl-sn-glycerol 3-phosphate -> 2-octadec-11-enoyl-sn-glycerol 3-phosphate + Octadecenoate (n-C18:1)  (periplasm)
   Genes: ETEC_4099

213. Phospholipase A2 (phosphatidate, n-C18:1) (periplasm)
   H2O + 1,2-dioctadec-11-enoyl-sn-glycerol 3-phosphate -> 1-octadec-11-enoyl-sn-glycerol 3-phosphate + H+ + Octadecenoate (n-C18:1)  (periplasm)
   Genes: ETEC_4099

214. Lysophospholipase L1 (2-acylglycerophosphotidate, n-C18:1) (periplasm)
   1-octadec-11-enoyl-sn-glycerol 3-phosphate + H2O -> Glycerol 3-phosphate + H+ + Octadecenoate (n-C18:1)  (periplasm)
   Genes: ETEC_0546

215. Phospholipase A2 (phosphatidylglycerol, n-C18:1) (periplasm)
   H2O + Phosphatidylglycerol (dioctadec-11-enoyl, n-C18:1) -> 1-Acyl-sn-glycero-3-phosphoglycerol (n-C18:1) + H+ + Octadecenoate (n-C18:1)  (periplasm)
   Genes: ETEC_4099

216. Lysophospholipase L1 (2-acylglycerophosphoglycerol, n-C18:1) (periplasm)
   1-Acyl-sn-glycero-3-phosphoglycerol (n-C18:1) + H2O -> Glycerophosphoglycerol + H+ + Octadecenoate (n-C18:1)  (periplasm)
   Genes: ETEC_0546

217. Phospholipase A1 (phosphatidylglycerol, n-C18:1) (periplasm)
   H2O + Phosphatidylglycerol (dioctadec-11-enoyl, n-C18:1) -> 2-Acyl-sn-glycero-3-phosphoglycerol (n-C18:1) + H+ + Octadecenoate (n-C18:1)  (periplasm)
   Genes: ETEC_4099

218. Phospholipase A1 (phosphatidylglycerol, n-C16:1) (periplasm)
   H2O + Phosphatidylglycerol (dihexadec-9-enoyl, n-C16:1) -> 2-Acyl-sn-glycero-3-phosphoglycerol (n-C16:1) + H+ + Hexadecenoate (n-C16:1)  (periplasm)
   Genes: ETEC_4099

219. Phosphatidylglycerol phosphate phosphatase (periplasm, n-C18:0), EC 3.1.3.27
   H2O + Phosphatidylglycerophosphate (dioctadecanoyl, n-C18:0) -> Phosphatidylglycerol (dioctadecanoyl, n-C18:0) + Phosphate  (periplasm)
   Genes: ETEC_0471 or ETEC_1382

220. Phosphatidylglycerol phosphate phosphatase (periplasm, n-C18:1), EC 3.1.3.27
   H2O + Phosphatidylglycerophosphate (dioctadec-11-enoyl, n-C18:1) -> Phosphatidylglycerol (dioctadec-11-enoyl, n-C18:1) + Phosphate  (periplasm)
   Genes: ETEC_0471 or ETEC_1382

221. Phosphatidylglycerol phosphate phosphatase (periplasm, n-C14:0), EC 3.1.3.27
   H2O + Phosphatidylglycerophosphate (didodecanoyl, n-C12:0) -> Phosphatidylglycerol (didodecanoyl, n-C12:0) + Phosphate  (periplasm)
   Genes: ETEC_0471 or ETEC_1382

222. Phosphatidylglycerol phosphate phosphatase (periplasm, n-C14:0)
   H2O + Phosphatidylglycerophosphate (ditetradecanoyl, n-C14:0) -> Phosphatidylglycerol (ditetradecanoyl, n-C14:0) + Phosphate  (periplasm)
   Genes: ETEC_0471 or ETEC_1382

223. Phosphatidylglycerol phosphate phosphatase (periplasm, n-C14:1)
   H2O + Phosphatidylglycerophosphate (ditetradec-7-enoyl, n-C14:1) -> Phosphatidylglycerol (ditetradec-7-enoyl, n-C14:1) + Phosphate  (periplasm)
   Genes: ETEC_0471 or ETEC_1382

224. Phosphatidylglycerol phosphate phosphatase (periplasm, n-C16:0), EC 3.1.3.27
   H2O + Phosphatidylglycerophosphate (dihexadecanoyl, n-C16:0) -> Phosphatidylglycerol (dihexadecanoyl, n-C16:0) + Phosphate  (periplasm)
   Genes: ETEC_0471 or ETEC_1382

225. Phospholipase A1 (phosphatidylethanolamine, n-C12:0) (periplasm)
   H2O + Phosphatidylethanolamine (didodecanoyl, n-C12:0) -> 2-Acyl-sn-glycero-3-phosphoethanolamine (n-C12:0) + Dodecanoate (n-C12:0) + H+  (periplasm)
   Genes: ETEC_4099

226. Phospholipase A1 (phosphatidylethanolamine, n-C14:0) (periplasm)
   H2O + Phosphatidylethanolamine (ditetradecanoyl, n-C14:0) -> 2-Acyl-sn-glycero-3-phosphoethanolamine (n-C14:0) + H+ + Tetradecanoate (n-C14:0)  (periplasm)
   Genes: ETEC_4099

227. Phospholipase A1 (phosphatidylethanolamine, n-C14:1) (periplasm)
   H2O + Phosphatidylethanolamine (ditetradec-7-enoyl, n-C14:1) -> 2-Acyl-sn-glycero-3-phosphoethanolamine (n-C14:1) + H+ + Tetradecenoate (n-C14:1)  (periplasm)
   Genes: ETEC_4099

228. Phospholipase A1 (phosphatidylethanolamine, n-C16:0) (periplasm), EC 3.1.1.32
   H2O + Phosphatidylethanolamine (dihexadecanoyl, n-C16:0) -> 2-Acyl-sn-glycero-3-phosphoethanolamine (n-C16:0) + H+ + Hexadecanoate (n-C16:0)  (periplasm)
   Genes: ETEC_4099

229. Phospholipase A1 (phosphatidylethanolamine, n-C16:1) (periplasm)
   H2O + Phosphatidylethanolamine (dihexadec-9enoyl, n-C16:1) -> 2-Acyl-sn-glycero-3-phosphoethanolamine (n-C16:1) + H+ + Hexadecenoate (n-C16:1)  (periplasm)
   Genes: ETEC_4099

230. Phospholipase A1 (phosphatidylethanolamine, n-C18:0) (periplasm), EC 3.1.1.32
   H2O + Phosphatidylethanolamine (dioctadecanoyl, n-C18:0) -> 2-Acyl-sn-glycero-3-phosphoethanolamine (n-C18:0) + H+ + Octadecanoate (n-C18:0)  (periplasm)
   Genes: ETEC_4099

231. Phospholipase A1 (phosphatidylethanolamine, n-C18:1) (periplasm)
   H2O + Phosphatidylethanolamine (dioctadec-11-enoyl, n-C18:1) -> 2-Acyl-sn-glycero-3-phosphoethanolamine (n-C18:1) + H+ + Octadecenoate (n-C18:1)  (periplasm)
   Genes: ETEC_4099

232. Phospholipase A2 (phosphatidylethanolamine, n-C12:0) (periplasm)
   H2O + Phosphatidylethanolamine (didodecanoyl, n-C12:0) -> 1-Acyl-sn-glycero-3-phosphoethanolamine (n-C12:0) + Dodecanoate (n-C12:0) + H+  (periplasm)
   Genes: ETEC_4099

233. Lysophospholipase L1 (2-acylglycerophosphoethanolamine, n-C12:0) (periplasm)
   1-Acyl-sn-glycero-3-phosphoethanolamine (n-C12:0) + H2O -> Dodecanoate (n-C12:0) + Sn-Glycero-3-phosphoethanolamine + H+  (periplasm)
   Genes: ETEC_0546

234. Glycerophosphodiester phosphodiesterase (Glycerophosphoethanolamine), EC 3.1.4.46, 3.1.4.2
   Sn-Glycero-3-phosphoethanolamine + H2O -> Ethanolamine + Glycerol 3-phosphate + H+  (periplasm)
   Genes: ETEC_2372

235. Phospholipase A2 (phosphatidylethanolamine, n-C14:0) (periplasm)
   H2O + Phosphatidylethanolamine (ditetradecanoyl, n-C14:0) -> 1-Acyl-sn-glycero-3-phosphoethanolamine (n-C14:0) + H+ + Tetradecanoate (n-C14:0)  (periplasm)
   Genes: ETEC_4099

236. Lysophospholipase L1 (2-acylglycerophosphoethanolamine, n-C14:0) (periplasm)
   1-Acyl-sn-glycero-3-phosphoethanolamine (n-C14:0) + H2O -> Sn-Glycero-3-phosphoethanolamine + H+ + Tetradecanoate (n-C14:0)  (periplasm)
   Genes: ETEC_0546

237. Phospholipase A2 (phosphatidylethanolamine, n-C14:1) (periplasm)
   H2O + Phosphatidylethanolamine (ditetradec-7-enoyl, n-C14:1) -> 1-Acyl-sn-glycero-3-phosphoethanolamine (n-C14:1) + H+ + Tetradecenoate (n-C14:1)  (periplasm)
   Genes: ETEC_4099

238. Lysophospholipase L1 (2-acylglycerophosphoethanolamine, n-C14:1) (periplasm)
   1-Acyl-sn-glycero-3-phosphoethanolamine (n-C14:1) + H2O -> Sn-Glycero-3-phosphoethanolamine + H+ + Tetradecenoate (n-C14:1)  (periplasm)
   Genes: ETEC_0546

239. Phospholipase A2 (phosphatidylethanolamine, n-C16:0) (periplasm)
   H2O + Phosphatidylethanolamine (dihexadecanoyl, n-C16:0) -> 1-Acyl-sn-glycero-3-phosphoethanolamine (n-C16:0) + H+ + Hexadecanoate (n-C16:0)  (periplasm)
   Genes: ETEC_4099

240. Lysophospholipase L1 (2-acylglycerophosphoethanolamine, n-C16:0) (periplasm)
   1-Acyl-sn-glycero-3-phosphoethanolamine (n-C16:0) + H2O -> Sn-Glycero-3-phosphoethanolamine + H+ + Hexadecanoate (n-C16:0)  (periplasm)
   Genes: ETEC_0546

241. Phospholipase A2 (phosphatidylethanolamine, n-C16:1) (periplasm)
   H2O + Phosphatidylethanolamine (dihexadec-9enoyl, n-C16:1) -> 1-Acyl-sn-glycero-3-phosphoethanolamine (n-C16:1) + H+ + Hexadecenoate (n-C16:1)  (periplasm)
   Genes: ETEC_4099

242. Lysophospholipase L1 (2-acylglycerophosphoethanolamine, n-C16:1) (periplasm)
   1-Acyl-sn-glycero-3-phosphoethanolamine (n-C16:1) + H2O -> Sn-Glycero-3-phosphoethanolamine + H+ + Hexadecenoate (n-C16:1)  (periplasm)
   Genes: ETEC_0546

243. Phospholipase A2 (phosphatidylethanolamine, n-C18:0) (periplasm)
   H2O + Phosphatidylethanolamine (dioctadecanoyl, n-C18:0) -> 1-Acyl-sn-glycero-3-phosphoethanolamine (n-C18:0) + H+ + Octadecanoate (n-C18:0)  (periplasm)
   Genes: ETEC_4099

244. Lysophospholipase L1 (2-acylglycerophosphoethanolamine, n-C18:0) (periplasm)
   1-Acyl-sn-glycero-3-phosphoethanolamine (n-C18:0) + H2O -> Sn-Glycero-3-phosphoethanolamine + H+ + Octadecanoate (n-C18:0)  (periplasm)
   Genes: ETEC_0546

245. Phospholipase A2 (phosphatidylethanolamine, n-C18:1) (periplasm)
   H2O + Phosphatidylethanolamine (dioctadec-11-enoyl, n-C18:1) -> 1-Acyl-sn-glycero-3-phosphoethanolamine (n-C18:1) + H+ + Octadecenoate (n-C18:1)  (periplasm)
   Genes: ETEC_4099

246. Lysophospholipase L1 (2-acylglycerophosphoethanolamine, n-C18:1) (periplasm)
   1-Acyl-sn-glycero-3-phosphoethanolamine (n-C18:1) + H2O -> Sn-Glycero-3-phosphoethanolamine + H+ + Octadecenoate (n-C18:1)  (periplasm)
   Genes: ETEC_0546

Subsystem: Glycerophospholipid Metabolism